Leung2016 - SIRWS model with immune boosting and cross-immunity between two pathogens (BioModels MODEL1808280006)

Publication: Periodic solutions in an SIRWS model with immune boosting and cross-immunity. | Leung T, Hughes BD, Frascoli F, McCaw JM | Journal of theoretical biology , 12/ 2016 , Volume 410 , pages: 55-64 , PubMed ID: 27575466 | School of Mathematics and Statistics, University of Melbourne, Victoria 3010, Australia. | Incidence of whooping cough, an infection caused by Bordetella pertussis and Bordetella parapertussis, has been on the rise since the 1980s in many countries. Immunological interactions, such as immune boosting and cross-immunity between pathogens, have been hypothesised to be important drivers of epidemiological dynamics. We present a two-pathogen model of transmission which examines how immune boosting and cross-immunity can influence the timing and severity of epidemics. We use a combination of numerical simulations and bifurcation techniques to study the dynamical properties of the system, particularly the conditions under which stable periodic solutions are present. We derive analytic expressions for the steady state of the single-pathogen model, and give a condition for the presence of periodic solutions. A key result from our two-pathogen model is that, while studies have shown that immune boosting at relatively strong levels can independently generate periodic solutions, cross-immunity allows for the presence of periodic solutions even when the level of immune boosting is weak. Asymmetric cross-immunity can produce striking increases in the incidence and period. Our study underscores the importance of developing a better understanding of the immunological interactions between pathogens in order to improve model-based interpretations of epidemiological data.

Format: SBML (L2V4)

Annotations: is (1 statement); BioModels Database MODEL1808280006; isDescribedBy (1 statement); PubMed 27575466